# indole-3-acetaldehyde reductase (NADPH)
EC 1.1.1.191
Class: Oxidoreductases > Acting on the CH-OH group of donors > With NAD+ or NADP+ as acceptor
Systematic name: (indol-3-yl)ethanol:NADP+ oxidoreductase
Also called: indoleacetaldehyde (reduced nicotinamide adenine dinucleotide phosphate) reductase; indole-3-acetaldehyde reductase (NADPH); indole-3-ethanol:NADP+ oxidoreductase

Reaction
- (indol-3-yl)ethanol + NADP+ = (indol-3-yl)acetaldehyde + NADPH + H+

Reactions in KEGG
- Indole-3-ethanol + NADP+ <=> Indole-3-acetaldehyde + NADPH + H+ (R02680)

Substrates
- (indol-3-yl)ethanol; NADP+

Products
- (indol-3-yl)acetaldehyde; NADPH; H+

Pathways
- Tryptophan metabolism (map00380)

History
- EC 1.1.1.191 created 1984

References
- Brown HM and Purves WK. Isolation and characterization of indole-3-acetaldehyde reductases from Cucumis sativus. J Biol Chem 251:907-13 (1976) PMID:2607
